Ortholog: sulfoacetyl-CoA ligase subunit SqwK
KEGG ortholog K28648
Symbol: sqwK
EC: 6.2.1.-

[Reactions catalysed]
Sulfoacetyl-CoA + ADP + Orthophosphate <=> Sulfoacetate + ATP + CoA (R13566)

[Pathways]
Sulfoquinovose metabolism (map00566)
